SMAD1
Type: protein
Organism: Homo sapiens
Identifier: Q15797
Protein name: SMAD family member 1

Curated causal relations that act on it:
BMP2 (Bone morphogenetic protein 2) up-regulates SMAD1 (indirect).
  Evidence (PMID 22298955; Homo sapiens): Neogenin, a transmembranous protein, was reported to regulate bmp receptor association with lipid raft, where bmp induces canonical smad1/5/8 phosphorylation.

BMPR1B (Bone morphogenetic protein receptor type-1B) up-regulates SMAD1 (indirect).
  Evidence (PMID 10564272; Mus musculus): We found that both smad6 and smad7 inhibit the activation of smad1 and smad5 by bmpr-ia/alk-3 and bmpr-ib/alk-6, as well as that by alk-2

CBP/p300 (complex: EP300, CREBBP) up-regulates SMAD1 by binding.
  Evidence (PMID 12419246; Homo sapiens): Thus, Ski/SnoN represses TGFβ signaling by multiple mechanisms. In addition to recruitment of a transcriptional repressor complex and dissociation of the transcriptional coactivator p300/CBP from the Smads

EP300 (Histone acetyltransferase p300) up-regulates SMAD1 by binding; acting in CBP/p300.
  Evidence (PMID 22298955; Homo sapiens): Ski and snon also prevent smads from binding to the transcriptional coactivator p300/cbp
  Evidence (PMID 12419246; Homo sapiens): Thus, Ski/SnoN represses TGFβ signaling by multiple mechanisms. In addition to recruitment of a transcriptional repressor complex and dissociation of the transcriptional coactivator p300/CBP from the Smads

YAP1 (Transcriptional coactivator YAP1) up-regulates SMAD1 by binding.
  Evidence (PMID 23431053; Homo sapiens; YAP can specifically recognize the phosphorylated SMAD linker sequence containing the PY motif, and its presence is required for efficient transcription of BMP target genes.): Yap binds to the phosphorylated smad1 to activate gene transcription.

ACVR1 (Activin receptor type-1) up-regulates the activity of SMAD1 by phosphorylation at Ser465 (HNPISSVs), Ser463 (SPHNPISsVS).
  Evidence (PMID 9748228; Chlorocebus aethiops): ALK2 receptor specifically interacts with and phosphorylates Smad1 protein. ALK2 Activates Smad1 and Induces BMP-specific Signals. Biochemical analysis revealed that constitutively active ALK2 associated with and phosphorylated Smad1 on the COOH-terminal SSXS motif
  Evidence (PMID 9748228; Mus musculus): Biochemical analysis revealed that constitutively active ALK2 associated with and phosphorylated Smad1 on the COOH-terminal SSXS motif, and also regulated Smad5 and Smad8 phosphorylation.

ACVR1 (Activin receptor type-1) up-regulates SMAD1 by phosphorylation.
  Evidence (PMID 9748228; Homo sapiens): Bmp7 stimulated phosphorylation of endogenous smad1 and 5, formation of complexes with smad4 and induced the promoter for the homeobox gene, tlx2

ATM (Serine-protein kinase ATM) up-regulates SMAD1 by phosphorylation at Ser239 (DPMTQDGsQPMDTNM).
  Evidence (PMID 22588298; Homo sapiens): On genotoxic stress, atm phosphorylates bmps-activated smad1 in the nucleus on s239, which disrupts smad1 interaction with protein phosphatase ppm1a, leading to enhanced activation and upregulation of smad1.

BMPR1A (Bone morphogenetic protein receptor type-1A) up-regulates SMAD1 by phosphorylation at Ser463 (SPHNPISsVS), Ser465 (HNPISSVs).
  Evidence (PMID 9136927; Homo sapiens): Here, we report that bmp receptors phosphorylate and activate smad1 directly. Phosphorylation of smad1 in vivo involves serines in the carboxy-terminal motif ssxs. These residues are phosphorylated directly by a bmp type i receptor in vitro
  Evidence (PMID 19620713; Homo sapiens): Two types of bmp-induced signaling pathways are known, the smad and p38 mapk pathways. In the former case, bmpr1 phosphorylates smad-1,-5,-8, which forms a complex with smad4 that translocates into the nucleus and regulates gene expression.

BMPR1A (Bone morphogenetic protein receptor type-1A) up-regulates the activity of SMAD1 by phosphorylation.
  Evidence (PMID 19620713; Homo sapiens): Two types of bmp-induced signaling pathways are known, the smad and p38 mapk pathways. In the former case, bmpr1 phosphorylates smad-1,-5,-8, which forms a complex with smad4 that translocates into the nucleus and regulates gene expression.

BMPR1A/1B/2 (complex: BMPR1B, BMPR1A, BMPR2) up-regulates the activity of SMAD1 by phosphorylation at Ser465 (HNPISSVs), Ser463 (SPHNPISsVS).
  Evidence (PMID 9136927; Homo sapiens): Here, we report that BMP receptors phosphorylate and activate Smad1 directly. Phosphorylation of Smad1 in vivo involves serines in the carboxy-terminal motif SSXS. These residues are phosphorylated directly by a BMP type I receptor in vitro

BMPR1A/1B/2 (complex: BMPR1B, BMPR1A, BMPR2) up-regulates SMAD1 by phosphorylation at Ser463 (SPHNPISsVS), Ser465 (HNPISSVs).
  Evidence (PMID 9136927; Homo sapiens): Here, we report that bmp receptors phosphorylate and activate smad1 directly. Phosphorylation of smad1 in vivo involves serines in the carboxy-terminal motif ssxs. These residues are phosphorylated directly by a bmp type i receptor in vitro

BMPR1B (Bone morphogenetic protein receptor type-1B) up-regulates SMAD1 by phosphorylation at Ser465 (HNPISSVs), Ser463 (SPHNPISsVS), Ser462 (GSPHNPIsSVS).
  Evidence (PMID 19620713; Homo sapiens): Two types of bmp-induced signaling pathways are known, the smad and p38 mapk pathways. In the former case, bmpr1 phosphorylates smad-1,-5,-8, which forms a complex with smad4 that translocates into the nucleus and regulates gene expression.
  Evidence (PMID 9335504; Homo sapiens): The c terminus of smad1, which is phosphorylated directly by the bmp type i receptor at the ssvs sequence in contrast to the bmp-stimulated phosphorylation of smad1, which affects carboxy-terminal serines and induces nuclear accumulation of smad1, erk-mediated phosphorylation specifically inhibits the nuclear accumulation of smad1.

BMPR1B (Bone morphogenetic protein receptor type-1B) up-regulates the activity of SMAD1 by phosphorylation.
  Evidence (PMID 19620713; Homo sapiens): Two types of bmp-induced signaling pathways are known, the smad and p38 mapk pathways. In the former case, bmpr1 phosphorylates smad-1,-5,-8, which forms a complex with smad4 that translocates into the nucleus and regulates gene expression.

MAP3K7 (Mitogen-activated protein kinase kinase kinase 7) up-regulates the activity of SMAD1 by phosphorylation at Ser463 (SPHNPISsVS), Ser465 (HNPISSVs).
  Evidence (PMID 19536134; Homo sapiens): This analysis showed that phosphorylation of Smad1 at the C-terminal serines S463 and S465 was increased by co-expression of constitutively active TAK1.

SMAD7 (SMAD family member 7) down-regulates SMAD1 (indirect).
  Evidence (PMID 17438144; Homo sapiens): Smad7 repressed smad3/4-, smad2/4-, and smad1/4-enhanced reporter gene expression.

SKI (Ski oncogene) down-regulates SMAD1 by binding.
  Evidence (PMID 12419246; Homo sapiens): Ski also represses bmp signaling through interactions with smad4 and bmp-specific r-smads, smad1 or smad5.

SKIL (Ski-like protein) down-regulates SMAD1 by binding; target in SMAD1/4.
  Evidence (PMID 12419246; Homo sapiens): Ski also represses bmp signaling through interactions with smad4 and bmp-specific r-smads, smad1 or smad7

SMAD6 (SMAD family member 6) down-regulates SMAD1 by binding; target in SMAD1/4.
  Evidence (PMID 12857866; Homo sapiens): Smad6 also inhibits bmp signaling by forming a complex with smad1 and by interfering with complex formation between smad1 and smad4

CTDSP1 (Carboxy-terminal domain RNA polymerase II polypeptide A small phosphatase 1) down-regulates the activity of SMAD1 by dephosphorylation at Ser187 (NSHPFPHsPNSSYPN), Ser214 (PTSSDPGsPFQMPAD), Ser206 (SSSTYPHsPTSSDPG), Ser195 (PNSSYPNsPGSSSST).
  Evidence (PMID 17085434; Homo sapiens, HaCaT cell): Smad proteins transduce bone morphogenetic protein (BMP) and transforming growth factor-beta (TGFbeta) signals upon phosphorylation of their C-terminal SXS motif by receptor kinases. Phosphatases that dephosphorylate the linker region are therefore likely to play an integral part in the regulation of Smad activity. We reported previously that small C-terminal domain phosphatases 1, 2, and 3 (SCP1-3) dephosphorylate Smad1 C-terminal tail, thereby attenuating BMP signaling.  The linker region of Smad1 consists of four MAPK phosphorylation sites (Ser-187, Ser-195, Ser-206, and Ser-214)

CTDSP1 (Carboxy-terminal domain RNA polymerase II polypeptide A small phosphatase 1) down-regulates SMAD1 by dephosphorylation.
  Evidence (PMID 16882717; Homo sapiens): In human cells, rnai-mediated depletion of scp1 and scp2 increases the extent and duration of smad1 phosphorylation in response to bmp, the transcriptional action of smad1, and the strength of endogenous bmp gene responses. The present identification of the scp family as smad c-terminal phosphatases sheds light on the events that attenuate smad signaling and reveals unexpected links to the essential phosphatases that control rna polymerase ii in eukaryotes.

CTDSP2 (Carboxy-terminal domain RNA polymerase II polypeptide A small phosphatase 2) down-regulates the activity of SMAD1 by dephosphorylation at Ser214 (PTSSDPGsPFQMPAD), Ser206 (SSSTYPHsPTSSDPG), Ser195 (PNSSYPNsPGSSSST), Ser187 (NSHPFPHsPNSSYPN).
  Evidence (PMID 17085434; Homo sapiens, HaCaT cell): Smad proteins transduce bone morphogenetic protein (BMP) and transforming growth factor-beta (TGFbeta) signals upon phosphorylation of their C-terminal SXS motif by receptor kinases. Phosphatases that dephosphorylate the linker region are therefore likely to play an integral part in the regulation of Smad activity. We reported previously that small C-terminal domain phosphatases 1, 2, and 3 (SCP1-3) dephosphorylate Smad1 C-terminal tail, thereby attenuating BMP signaling.  The linker region of Smad1 consists of four MAPK phosphorylation sites (Ser-187, Ser-195, Ser-206, and Ser-214)

CTDSP2 (Carboxy-terminal domain RNA polymerase II polypeptide A small phosphatase 2) down-regulates SMAD1 by dephosphorylation.
  Evidence (PMID 16882717; Homo sapiens): In human cells, rnai-mediated depletion of scp1 and scp2 increases the extent and duration of smad1 phosphorylation in response to bmp, the transcriptional action of smad1, and the strength of endogenous bmp gene responses. The present identification of the scp family as smad c-terminal phosphatases sheds light on the events that attenuate smad signaling and reveals unexpected links to the essential phosphatases that control rna polymerase ii in eukaryotes.

CTDSPL (CTD small phosphatase-like protein) down-regulates the activity of SMAD1 by dephosphorylation at Ser206 (SSSTYPHsPTSSDPG), Ser195 (PNSSYPNsPGSSSST), Ser187 (NSHPFPHsPNSSYPN), Ser214 (PTSSDPGsPFQMPAD).
  Evidence (PMID 17085434; Homo sapiens, HaCaT cell): Smad proteins transduce bone morphogenetic protein (BMP) and transforming growth factor-beta (TGFbeta) signals upon phosphorylation of their C-terminal SXS motif by receptor kinases. Phosphatases that dephosphorylate the linker region are therefore likely to play an integral part in the regulation of Smad activity. We reported previously that small C-terminal domain phosphatases 1, 2, and 3 (SCP1-3) dephosphorylate Smad1 C-terminal tail, thereby attenuating BMP signaling.  The linker region of Smad1 consists of four MAPK phosphorylation sites (Ser-187, Ser-195, Ser-206, and Ser-214)

PDP1 ([Pyruvate dehydrogenase [acetyl-transferring]]-phosphatase 1, mitochondrial) down-regulates SMAD1 by dephosphorylation.
  Evidence (PMID 16510868; Homo sapiens): We show that the mammalian pdps are important in dephosphorylation of bmp-activated smad1 but not tgf-beta-activated smad2 or smad3. Thus, pdps specifically inactivate smads in the bmp/dpp pathway. [...] These observations suggest that pdp1 and pdp2 are important for dephosphorylation of smad1.

PDP2 ([Pyruvate dehydrogenase [acetyl-transferring]]-phosphatase 2, mitochondrial) down-regulates SMAD1 by dephosphorylation.
  Evidence (PMID 16510868; Homo sapiens): We show that the mammalian pdps are important in dephosphorylation of bmp-activated smad1 but not tgf-beta-activated smad2 or smad3. Thus, pdps specifically inactivate smads in the bmp/dpp pathway. [...] These observations suggest that pdp1 and pdp2 are important for dephosphorylation of smad1.

PPM1A (Protein phosphatase 1A) down-regulates SMAD1 by dephosphorylation.
  Evidence (PMID 16931515; Homo sapiens): In this study, we have found that ppm1a, a metal ion-dependent protein serine/threonine phosphatase, physically interacts with and dephosphorylates smad1 both in vitro and in vivo. considering the highly conserved nature of the sxs motif in all r-smads, we reasoned that ppm1a might also recognize the sxs motif in the bmp-activated smad1.

CDK8 (Cyclin-dependent kinase 8) down-regulates SMAD1 by phosphorylation at Ser187 (NSHPFPHsPNSSYPN), Ser195 (PNSSYPNsPGSSSST), Ser214 (PTSSDPGsPFQMPAD).
  Evidence (PMID 19914161; Homo sapiens): Phosphorylation of the linker region of smad1, a receptor-activated smad (r-smad), at serine 206 (s206) and s214 induced by bmp and mediated by cdk8/9 is critical for binding of the e3 ubiquitin ligase smurf1. Binding of smurf1 leads to polyubiquitination of smad1 and its degradation by the proteasome;cdk8 and cyclint-cdk9 showed a preference for s206 and s214 but also phosphorylated s186 and s195 in the case of smad1;and t179, s208 and s213 in the case of smad3.
  Evidence (PMID 19914168; Homo sapiens): Phosphorylation of the linker region of smad1, a receptor-activated smad (r-smad), at serine 206 (s206) and s214 induced by bmp and mediated by cdk8/9 is critical for binding of the e3 ubiquitin ligase smurf1. Binding of smurf1 leads to polyubiquitination of smad1 and its degradation by the proteasome;cdk8 and cyclint-cdk9 showed a preference for s206 and s214 but also phosphorylated s186 and s195 in the case of smad1;and t179, s208 and s213 in the case of smad3.

CDK8 (Cyclin-dependent kinase 8) destabilizes SMAD1 by phosphorylation at Ser206 (SSSTYPHsPTSSDPG).
  Evidence (PMID 19914161; Homo sapiens): Phosphorylation of the linker region of smad1, a receptor-activated smad (r-smad), at serine 206 (s206) and s214 induced by bmp and mediated by cdk8/9 is critical for binding of the e3 ubiquitin ligase smurf1. Binding of smurf1 leads to polyubiquitination of smad1 and its degradation by the proteasome;cdk8 and cyclint-cdk9 showed a preference for s206 and s214 but also phosphorylated s186 and s195 in the case of smad1;and t179, s208 and s213 in the case of smad3.

CDK9 (Cyclin-dependent kinase 9) down-regulates SMAD1 by phosphorylation at Ser187 (NSHPFPHsPNSSYPN), Ser195 (PNSSYPNsPGSSSST), Ser214 (PTSSDPGsPFQMPAD).
  Evidence (PMID 19914161; Homo sapiens): Phosphorylation of the linker region of smad1, a receptor-activated smad (r-smad), at serine 206 (s206) and s214 induced by bmp and mediated by cdk8/9 is critical for binding of the e3 ubiquitin ligase smurf1. Binding of smurf1 leads to polyubiquitination of smad1 and its degradation by the proteasome;cdk8 and cyclint-cdk9 showed a preference for s206 and s214 but also phosphorylated s186 and s195 in the case of smad1;and t179, s208 and s213 in the case of smad3.
  Evidence (PMID 19914168; Homo sapiens): Phosphorylation of the linker region of smad1, a receptor-activated smad (r-smad), at serine 206 (s206) and s214 induced by bmp and mediated by cdk8/9 is critical for binding of the e3 ubiquitin ligase smurf1. Binding of smurf1 leads to polyubiquitination of smad1 and its degradation by the proteasome;cdk8 and cyclint-cdk9 showed a preference for s206 and s214 but also phosphorylated s186 and s195 in the case of smad1;and t179, s208 and s213 in the case of smad3.

CDK9 (Cyclin-dependent kinase 9) destabilizes SMAD1 by phosphorylation at Ser206 (SSSTYPHsPTSSDPG).
  Evidence (PMID 19914161; Homo sapiens): Phosphorylation of the linker region of smad1, a receptor-activated smad (r-smad), at serine 206 (s206) and s214 induced by bmp and mediated by cdk8/9 is critical for binding of the e3 ubiquitin ligase smurf1. Binding of smurf1 leads to polyubiquitination of smad1 and its degradation by the proteasome;cdk8 and cyclint-cdk9 showed a preference for s206 and s214 but also phosphorylated s186 and s195 in the case of smad1;and t179, s208 and s213 in the case of smad3.

CKM complex (complex: CCNC, CDK8, MED13L, MED12, MED13) destabilizes SMAD1 by phosphorylation at Ser214 (PTSSDPGsPFQMPAD), Ser187 (NSHPFPHsPNSSYPN), Ser195 (PNSSYPNsPGSSSST), Ser206 (SSSTYPHsPTSSDPG).
  Evidence (PMID 19914161; Homo sapiens): Phosphorylation of the linker region of smad1, a receptor-activated smad (r-smad), at serine 206 (s206) and s214 induced by bmp and mediated by cdk8/9 is critical for binding of the e3 ubiquitin ligase smurf1. Binding of smurf1 leads to polyubiquitination of smad1 and its degradation by the proteasome;cdk8 and cyclint-cdk9 showed a preference for s206 and s214 but also phosphorylated s186 and s195 in the case of smad1;and t179, s208 and s213 in the case of smad3.
  Evidence (PMID 19914168; Homo sapiens): Phosphorylation of the linker region of smad1, a receptor-activated smad (r-smad), at serine 206 (s206) and s214 induced by bmp and mediated by cdk8/9 is critical for binding of the e3 ubiquitin ligase smurf1. Binding of smurf1 leads to polyubiquitination of smad1 and its degradation by the proteasome;cdk8 and cyclint-cdk9 showed a preference for s206 and s214 but also phosphorylated s186 and s195 in the case of smad1;and t179, s208 and s213 in the case of smad3.

ERK1/2 (protein family: MAPK3, MAPK1) down-regulates SMAD1 by phosphorylation.
  Evidence (PMID 10197981; Homo sapiens, lung, breast; inferred from 70% family members): Ras signaling was shown previously to induce the phosphorylation of the bmp mediator smad1 at four erk consensus sites in the linker domain (kretzschmar et al. 1997a). Phosphorylation of these four sites inhibits smad1 accumulation in the nucleus

GSK3B (Glycogen synthase kinase-3 beta) down-regulates SMAD1 by phosphorylation.
  Evidence (PMID 18045539; Homo sapiens): Phosphorylation at the gsk3 sites represses the transcriptional activity of smad1 by enhancing proteasomal degradation of psmad1cter

Gbeta (protein family: GNB5, GNB3, GNB1, GNB2, GNB4) down-regulates SMAD1 by phosphorylation.
  Evidence (PMID 10197981; Homo sapiens, lung, breast; inferred from 70% family members): Ras signaling was shown previously to induce the phosphorylation of the bmp mediator smad1 at four erk consensus sites in the linker domain (kretzschmar et al. 1997a). Phosphorylation of these four sites inhibits smad1 accumulation in the nucleus

MAP4K4 (Mitogen-activated protein kinase kinase kinase kinase 4) down-regulates the activity of SMAD1 by phosphorylation at Thr322 (SNVNRNStIENTRRH).
  Evidence (PMID 21690388; Homo sapiens, HEK-293T cell): Msn kinases directly phosphorylate α-helix 1 of Smad. we have identified Misshapen (Msn) and the mammalian orthologs TNIK, MINK1, and MAP4K4 as the kinases responsible for α-helix 1 phosphorylation.

MAPK1 (Mitogen-activated protein kinase 1) down-regulates SMAD1 by phosphorylation at Ser214 (PTSSDPGsPFQMPAD), Ser195 (PNSSYPNsPGSSSST), Ser187 (NSHPFPHsPNSSYPN).
  Evidence (PMID 19914168; Homo sapiens): Phosphorylation of the linker region of smads mediated by erk2, gsk3?, And cdk2/4 negatively regulates smad activity by preventing their relocation to the nucleus, by inhibiting their interactions with coactivators, or by accelerating their degradation;in contrast, erk2 phosphorylated all four smad1 residues almost evenly, while showing a preference for s204 over s208 and s213 in smad3
  Evidence (PMID 19914161; Homo sapiens): Phosphorylation of the linker region of smads mediated by erk2, gsk3?, And cdk2/4 negatively regulates smad activity by preventing their relocation to the nucleus, by inhibiting their interactions with coactivators, or by accelerating their degradation;in contrast, erk2 phosphorylated all four smad1 residues almost evenly, while showing a preference for s204 over s208 and s213 in smad3
  Evidence (PMID 9335504; Homo sapiens): In contrast to the bmp-stimulated phosphorylation of smad1, which affects carboxy-terminal serines and induces nuclear accumulation of smad1, erk-mediated phosphorylation specifically inhibits the nuclear accumulation of smad1. phosphorylation occurs at specific serines within the region linking the inhibitory and effector domains of smad1

MAPK1 (Mitogen-activated protein kinase 1) down-regulates the activity of SMAD1 by phosphorylation at Ser206 (SSSTYPHsPTSSDPG).
  Evidence (PMID 19914161; Homo sapiens): Phosphorylation of the linker region of smads mediated by erk2, gsk3?, And cdk2/4 negatively regulates smad activity by preventing their relocation to the nucleus, by inhibiting their interactions with coactivators, or by accelerating their degradation;in contrast, erk2 phosphorylated all four smad1 residues almost evenly, while showing a preference for s204 over s208 and s213 in smad3
  Evidence (PMID 9335504; Homo sapiens): In contrast to the bmp-stimulated phosphorylation of smad1, which affects carboxy-terminal serines and induces nuclear accumulation of smad1, erk-mediated phosphorylation specifically inhibits the nuclear accumulation of smad1. phosphorylation occurs at specific serines within the region linking the inhibitory and effector domains of smad1

MAPK3 (Mitogen-activated protein kinase 3) down-regulates SMAD1 by phosphorylation.
  Evidence (PMID 10197981; Homo sapiens): Ras signaling was shown previously to induce the phosphorylation of the bmp mediator smad1 at four erk consensus sites in the linker domain (kretzschmar et al. 1997a). Phosphorylation of these four sites inhibits smad1 accumulation in the nucleus

MINK1 (Misshapen-like kinase 1) down-regulates the activity of SMAD1 by phosphorylation at Thr322 (SNVNRNStIENTRRH).
  Evidence (PMID 21690388; Homo sapiens, HEK-293T cell): Msn kinases directly phosphorylate α-helix 1 of Smad. we have identified Misshapen (Msn) and the mammalian orthologs TNIK, MINK1, and MAP4K4 as the kinases responsible for α-helix 1 phosphorylation.

TNIK (TRAF2 and NCK-interacting protein kinase) down-regulates the activity of SMAD1 by phosphorylation at Thr322 (SNVNRNStIENTRRH).
  Evidence (PMID 21690388; Homo sapiens, HEK-293T cell): Msn kinases directly phosphorylate α-helix 1 of Smad. we have identified Misshapen (Msn) and the mammalian orthologs TNIK, MINK1, and MAP4K4 as the kinases responsible for α-helix 1 phosphorylation.

SMURF2 (E3 ubiquitin-protein ligase SMURF2) destabilizes SMAD1 by polyubiquitination.
  Evidence (PMID 11158580; Chlorocebus aethiops, COS-1 cell): Here, we report the identification of Smurf2, a new member of the Hect family of E3 ubiquitin ligases. Smurf2 selectively interacts with receptor-regulated Smads and preferentially targets Smad1 for ubiquitination and proteasome-mediated degradation. At higher expression levels, Smurf2 also decreases the protein levels of Smad2, but not Smad3.

STUB1 (E3 ubiquitin-protein ligase CHIP) destabilizes SMAD1 by polyubiquitination.
  Evidence (PMID 14701756; Homo sapiens, HEK-293 cell): CHIP mediates the ubiquitination of Smad1. we demonstrate that the coexpression of Smad1 and Smad4 with the CHIP protein results in the degradation of the Smad proteins through a ubiquitin-mediated process.

SMURF (protein family: SMURF2, SMURF1) down-regulates SMAD1 by ubiquitination.
  Evidence (PMID 22298955; Homo sapiens; inferred from 70% family members): Smurf1 and smurf2 are e3 ubiquitin ligases known to suppress tgf-beta signaling through degra-dation of smads and receptors for tgf-beta and bmps

SMURF1 (E3 ubiquitin-protein ligase SMURF1) down-regulates SMAD1 by ubiquitination.
  Evidence (PMID 22298955; Homo sapiens; Monoubiquitinated, leading to prevent DNA-binding. Deubiquitination by USP15 alleviates inhibition and promotes activation of TGF-beta target genes): Smurf1 and smurf2 are e3 ubiquitin ligases known to suppress tgf-beta signaling through degradation of smads and receptors for tgf-beta and bmps

SMURF2 (E3 ubiquitin-protein ligase SMURF2) down-regulates SMAD1 by ubiquitination.
  Evidence (PMID 22298955; Homo sapiens): Smurf1 and smurf2 are e3 ubiquitin ligases known to suppress tgf-beta signaling through degra-dation of smads and receptors for tgf-beta and bmps

SMURF2 (E3 ubiquitin-protein ligase SMURF2) destabilizes SMAD1 by ubiquitination.
  Evidence (PMID 22298955; Homo sapiens, osteoblast, bone): Smurf1 and smurf2 are e3 ubiquitin ligases known to suppress tgf-beta signaling through degra-dation of smads and receptors for tgf-beta and bmps

STUB1 (E3 ubiquitin-protein ligase CHIP) down-regulates SMAD1 by ubiquitination.
  Evidence (PMID 22298955; Homo sapiens): In ad-dition, some proteins (e.g. Chip, carboxyl terminus of hsc70-interacting protein) inhibit the signaling activities of smad1/5 by recruiting smad1/5 from the functional r-/co-smad complex and further pro-moting the ubiquitination and degradation of smad1/5 in a chaperone-independent manner
  Evidence (PMID 21454478; Homo sapiens): In ad-dition, some proteins (e.g. Chip, carboxyl terminus of hsc70-interacting protein) inhibit the signaling activities of smad1/5 by recruiting smad1/5 from the functional r-/co-smad complex and further pro-moting the ubiquitination and degradation of smad1/5 in a chaperone-independent manner
  Evidence (PMID 14701756; Homo sapiens): These results suggest that chip can interact with the smad1/smad4 proteins and block bmp signal transduction through the ubiquitin-mediated degradation of smad proteins.